Pathway: L-histidine biosynthesis
Organism: Agrobacterium fabrum (strain C58 / ATCC 33970) (Agrobacterium tumefaciens (strain C58))

Class: Amino-acid biosynthesis

Sub-pathway: L-histidine from 5-phospho-alpha-D-ribose 1-diphosphate
Step 1 of 9: ATP phosphoribosyltransferase, gene hisG (Atu0679), UniProt Q8UHK1, EC 2.4.2.17
  1-(5-phospho-beta-D-ribosyl)-ATP + diphosphate = 5-phospho-alpha-D-ribose 1-diphosphate + ATP [RHEA:18473]
  Location: Cytoplasm
  Function: Catalyzes the condensation of ATP and 5-phosphoribose 1-diphosphate to form N'-(5'-phosphoribosyl)-ATP (PR-ATP). Has a crucial role in the pathway because the rate of histidine biosynthesis seems to be controlled primarily by regulation of HisG enzymatic activity.
  Evidence for the pathway: by sequence model
Step 1 of 9: ATP phosphoribosyltransferase regulatory subunit, gene hisZ (Atu0678), UniProt Q8UHK2
  Location: Cytoplasm
  Function: Required for the first step of histidine biosynthesis. May allow the feedback regulation of ATP phosphoribosyltransferase activity by histidine.
  Evidence for the pathway: by sequence model
Step 2 of 9: Phosphoribosyl-ATP pyrophosphatase, gene hisE (Atu0038), UniProt Q8UJ91, EC 3.6.1.31
  1-(5-phospho-beta-D-ribosyl)-ATP + H2O = 1-(5-phospho-beta-D-ribosyl)-5'-AMP + diphosphate + H(+) [RHEA:22828]
  Location: Cytoplasm
Step 3 of 9: Phosphoribosyl-AMP cyclohydrolase, gene hisI (Atu1750), UniProt Q8UEK7, EC 3.5.4.19
  1-(5-phospho-beta-D-ribosyl)-5'-AMP + H2O = 1-(5-phospho-beta-D-ribosyl)-5-[(5-phospho-beta-D-ribosylamino)methylideneamino]imidazole-4-carboxamide [RHEA:20049]
  Cofactors: Mg(2+), Zn(2+)
  Location: Cytoplasm
  Function: Catalyzes the hydrolysis of the adenine ring of phosphoribosyl-AMP.
  Evidence for the pathway: by sequence model
Step 4 of 9: 1-(5-phosphoribosyl)-5-[(5-phosphoribosylamino)methylideneamino] imidazole-4-carboxamide isomerase, gene hisA (Atu0040), UniProt P58790, EC 5.3.1.16
  1-(5-phospho-beta-D-ribosyl)-5-[(5-phospho-beta-D-ribosylamino)methylideneamino]imidazole-4-carboxamide = 5-[(5-phospho-1-deoxy-D-ribulos-1-ylimino)methylamino]-1-(5-phospho-beta-D-ribosyl)imidazole-4-carboxamide [RHEA:15469]
  Location: Cytoplasm
Step 5 of 9: Imidazole glycerol phosphate synthase subunit HisF, gene hisF (Atu0039), UniProt P58799, EC 4.3.2.10
  5-[(5-phospho-1-deoxy-D-ribulos-1-ylimino)methylamino]-1-(5-phospho-beta-D-ribosyl)imidazole-4-carboxamide + L-glutamine = D-erythro-1-(imidazol-4-yl)glycerol 3-phosphate + 5-amino-1-(5-phospho-beta-D-ribosyl)imidazole-4-carboxamide + L-glutamate + H(+) [RHEA:24793]
  Location: Cytoplasm
Step 5 of 9: Imidazole glycerol phosphate synthase subunit HisH, gene hisH (Atu0041), UniProt P58788, EC 4.3.2.10, 3.5.1.2
  5-[(5-phospho-1-deoxy-D-ribulos-1-ylimino)methylamino]-1-(5-phospho-beta-D-ribosyl)imidazole-4-carboxamide + L-glutamine = D-erythro-1-(imidazol-4-yl)glycerol 3-phosphate + 5-amino-1-(5-phospho-beta-D-ribosyl)imidazole-4-carboxamide + L-glutamate + H(+) [RHEA:24793]
  L-glutamine + H2O = L-glutamate + NH4(+) [RHEA:15889]
  Location: Cytoplasm
  Function: IGPS catalyzes the conversion of PRFAR and glutamine to IGP, AICAR and glutamate. The HisH subunit catalyzes the hydrolysis of glutamine to glutamate and ammonia as part of the synthesis of IGP and AICAR. The resulting ammonia molecule is channeled to the active site of HisF.
  Evidence for the pathway: by sequence model
Step 6 of 9: Imidazoleglycerol-phosphate dehydratase, gene hisB (Atu0043), UniProt Q8UJ89, EC 4.2.1.19
  D-erythro-1-(imidazol-4-yl)glycerol 3-phosphate = 3-(imidazol-4-yl)-2-oxopropyl phosphate + H2O [RHEA:11040]
  Location: Cytoplasm
  Evidence for the pathway: by sequence model
Step 7 of 9: Histidinol-phosphate aminotransferase, gene hisC (Atu3612), UniProt Q8U9W3, EC 2.6.1.9
  L-histidinol phosphate + 2-oxoglutarate = 3-(imidazol-4-yl)-2-oxopropyl phosphate + L-glutamate [RHEA:23744]
  Cofactors: pyridoxal 5'-phosphate
  Evidence for the pathway: by sequence model
Step 9 of 9: Histidinol dehydrogenase, gene hisD (Atu0537), UniProt Q8UHX1, EC 1.1.1.23
  L-histidinol + 2 NAD(+) + H2O = L-histidine + 2 NADH + 3 H(+) [RHEA:20641]
  Cofactors: Zn(2+)
  Evidence for the pathway: by sequence model
